BAG6: innate immunity interactions
Curated in InnateDB. Organism: Homo sapiens.

- EDN1 physically associates with BAT3 (physical association). two hybrid, PMID 16169070